The role of ALDH1L1 in cellular proliferation
Differential Expression of One‐Carbon Pathway Enzyme ALDH1L1 Is Linked to Tumorigenicity of Low‐Grade Bladder Cancer Cells Through Metabolic Reprogramming. Halle M. Meyers, et al. Cancer Med. 2025 Oct;14(19). PMC12512356, F7

Proposed model for the role of ALDH1L1 in cellular proliferation. ALDH1L1 restores THF pool, which is central to one‐carbon metabolism. This reaction also competes with the de novo purine biosynthesis for the same substrate. In rapidly proliferating cells, ALDH1L1 is downregulated allowing high flux of 10‐formyl‐THF (fTHF) toward de novo purine biosynthesis, which also restores the THF pool. If this purine pathway is moderately active, low expression of ALDH1L1 could be advantageous to restore the THF pool more rapidly
